Organism: Homo sapiens

Regulation collected from pathway and interaction resources:
- SERPINE1 (Plasminogen activator inhibitor 1) inhibits [this gene product] [Cui2007, HINT, HPRD, KEGG, KEGG-MEDICUS, SPIKE, Wang; PMID 2110366, 26324706, 3090045, 8607113, 16713569]
- ANXA2 (Annexin A2) activates [this gene product] [HPRD, SPIKE, Wang; PMID 11978811, 12468550, 16189514]
- FGA (Fibrinogen alpha chain) activates [this gene product] [BioGRID, HINT, HPRD, Wang; PMID 11170397, 3088041]
- PLAU (Urokinase-type plasminogen activator) activates [this gene product] [HPRD, SPIKE, Wang; PMID 7721771, 16189514]
- PLG (Plasminogen) activates [this gene product] [HPRD, KEGG-MEDICUS, SIGNOR, Wang; PMID 11928826, 1447176]
- SERPINA5 (Plasma serine protease inhibitor) inhibits [this gene product] [HPRD, KEGG-MEDICUS, SPIKE; PMID 2551064, 16189514]
- MAPK1 (Mitogen-activated protein kinase 1) acts on [this gene product] [HPRD, PhosphoPoint; PMID 15861134]
- MAPK3 (Mitogen-activated protein kinase 3) acts on [this gene product] [HPRD, PhosphoPoint; PMID 15861134]
- RARA (Retinoic acid receptor alpha) acts on [this gene product] [SPIKE; PMID 7706255]
- Signalling regulators without a cited paper, each activates [this gene product]: ATP2A2, F2, KLK1, OSM, PRNP, TGFB2, UBA1, UBE2A [Wang]
- Signalling regulators without a cited paper, each inhibits [this gene product]: SERPINB2, SERPINE2 [KEGG-MEDICUS]
- JUN (Transcription factor Jun) induces transcription of [this gene product] [ExTRI, NTNU.Curated, ReMap, RegNetwork, TRED, TRRUST, DoRothEA confidence A; PMID 12960165, 1331936, 16515541, 18982462, 1903195, 1963081, 3135941, 8647095, 9851700]
- SP1 (Transcription factor Sp1) induces transcription of [this gene product] [DoRothEA-A, ExTRI, GEREDB, HTRI, HTRIdb, TRRUST, DoRothEA confidence A; PMID 10452548, 18419748, 21437359, 2172788, 9851700]
- CREB1 (Cyclic AMP-responsive element-binding protein 1) represses transcription of [this gene product] [DoRothEA-A, ExTRI, NTNU.Curated, PAZAR, Pavlidis2021, RegNetwork, SIGNOR, TRED, TRRUST, DoRothEA confidence A; PMID 11179965, 7543410, 8647095]
- FOSB+JUN complex induces transcription of [this gene product] [ExTRI, NTNU.Curated, TRRUST; PMID 18982462, 1963081, 9851700]
- FOSB+JUNB complex induces transcription of [this gene product] [ExTRI, NTNU.Curated, TRRUST; PMID 18982462, 1963081, 9851700]
- FOSB+JUND complex induces transcription of [this gene product] [ExTRI, NTNU.Curated, TRRUST; PMID 18982462, 1963081, 9851700]
- FOSL1+JUN complex induces transcription of [this gene product] [ExTRI, NTNU.Curated, TRRUST; PMID 18982462, 1963081, 9851700]
- FOSL1+JUNB complex induces transcription of [this gene product] [ExTRI, NTNU.Curated, TRRUST; PMID 18982462, 1963081, 9851700]
- FOSL1+JUND complex induces transcription of [this gene product] [ExTRI, NTNU.Curated, TRRUST; PMID 18982462, 1963081, 9851700]
- FOSL2+JUN complex induces transcription of [this gene product] [ExTRI, NTNU.Curated, TRRUST; PMID 18982462, 1963081, 9851700]
- FOSL2+JUNB complex induces transcription of [this gene product] [ExTRI, NTNU.Curated, TRRUST; PMID 18982462, 1963081, 9851700]
- FOSL2+JUND complex induces transcription of [this gene product] [ExTRI, NTNU.Curated, TRRUST; PMID 18982462, 1963081, 9851700]
- FOS+JUN complex induces transcription of [this gene product] [ExTRI, NTNU.Curated, TRRUST; PMID 18982462, 1963081, 9851700]
- FOS+JUNB complex induces transcription of [this gene product] [ExTRI, NTNU.Curated, TRRUST; PMID 18982462, 1963081, 9851700]
- FOS+JUND complex induces transcription of [this gene product] [ExTRI, NTNU.Curated, TRRUST; PMID 18982462, 1963081, 9851700]
- JUN complex induces transcription of [this gene product] [ExTRI, NTNU.Curated, TRRUST; PMID 18982462, 1963081, 9851700]
- JUNB complex induces transcription of [this gene product] [ExTRI, NTNU.Curated, TRRUST; PMID 18982462, 1963081, 9851700]
- JUNB+JUND complex induces transcription of [this gene product] [ExTRI, NTNU.Curated, TRRUST; PMID 18982462, 1963081, 9851700]
- JUND complex induces transcription of [this gene product] [ExTRI, NTNU.Curated, TRRUST; PMID 18982462, 1963081, 9851700]
- JUN+JUNB complex induces transcription of [this gene product] [ExTRI, NTNU.Curated, TRRUST; PMID 18982462, 1963081, 9851700]
- JUN+JUND complex induces transcription of [this gene product] [ExTRI, NTNU.Curated, TRRUST; PMID 18982462, 1963081, 9851700]
- RARA (Retinoic acid receptor alpha) induces transcription of [this gene product] [DoRothEA-A, GEREDB, HTRI, HTRIdb, PAZAR, RegNetwork, TRED, DoRothEA confidence A; PMID 12935977, 19538480, 7556191]
- ATF2 (Cyclic AMP-dependent transcription factor ATF-2) induces transcription of [this gene product] [ExTRI, RegNetwork, SIGNOR, TRED, TRRUST, DoRothEA confidence A; PMID 11179965, 8647095]
- SP3 (Transcription factor Sp3) induces transcription of [this gene product] [DoRothEA-A, ExTRI, GEREDB, HTRI, HTRIdb, TRRUST, DoRothEA confidence A; PMID 10452548, 21437359]
- CREM (cAMP-responsive element modulator) induces transcription of [this gene product] [TRRUST, DoRothEA confidence D; PMID 9851700]
- FOXP3 (Forkhead box protein P3) regulates transcription of [this gene product] [HTRIdb; PMID 20554955]
- JUND (Transcription factor JunD) induces transcription of [this gene product] [TRRUST, DoRothEA confidence D; PMID 9851700]
- NF1 (Neurofibromin) represses transcription of [this gene product] [TRRUST; PMID 15044208]
- RARB (Retinoic acid receptor beta) induces transcription of [this gene product] [ARACNe-GTEx, DoRothEA-A, GEREDB, HTRI, HTRIdb, RegNetwork, TFactS, TRED, DoRothEA confidence A; PMID 19538480]
- RXRA (Retinoic acid receptor RXR-alpha) induces transcription of [this gene product] [HTRI, HTRIdb, TFactS, DoRothEA confidence D; PMID 19538480]
- Transcription factors without a cited paper, each regulates transcription of [this gene product]: NFIC [HOCOMOCO, RegNetwork, TRED, DoRothEA confidence C]
- hsa-miR-21 targets the mRNA of [this gene product] [miRTarBase; PMID 21131358]
- Small molecules without a cited paper, each acts on [this gene product]: 387447, 460612, 6918992, 9935639 [CancerDrugsDB]
- Cleavage at Arg310 by PLG [SIGNOR; PMID 1447176]
- Binding partners, no direction known: CALR [HPRD, SPIKE; PMID 9359841, 16189514]; CLEC3B [HPRD, SPIKE; PMID 12694198, 16189514]; HEBP1 [KEGG]; HMGB1 [HPRD, SPIKE; PMID 1909331, 8366113, 16189514]; KLF2 [KEGG]; KRT8 [HPRD, SPIKE; PMID 9988531, 16189514]; NFE2L2 [KEGG]; [this gene product] [HINT, HPRD; PMID 1310033, 8069221, 9268299, 9305622, 8613982, 9434908]; SERPINI1 [HPRD, SPIKE; PMID 12228252, 12354288, 16189514]; SPARC [HPRD, SPIKE; PMID 2745554, 16189514]

Intercellular roles and location: ecm regulator, extracellular, intracellular, receptor, secreted, transmembrane

Target: PLAT
Identifier: P00750
Protein name: Tissue-type plasminogen activator